6-tert-butyl-2,3-epoxy-1,4-benzoquinone
Rattus norvegicus, Comparative Toxicogenomics Database, MeSH C091758

Interactions in context:
- AKR1C13 protein results in increased reduction of 6-tert-butyl-2,3-epoxy-1,4-benzoquinone (PMID 16788056)
- AKR1C6 protein results in increased reduction of 6-tert-butyl-2,3-epoxy-1,4-benzoquinone (PMID 16788056)
